Caption: The map of the AGE-RAGE signaling pathway in diabetic complications. Red boxes represent key targets in the pathway.
Paper: Qishen Yiqi Dripping Pill Protects Diabetic Nephropathy by Inhibiting the PI3K-AKT Signaling Pathways in Rats. Shaohua Li, et al. Evid Based Complement Alternat Med. 2022;2022:6239829. PMC9232344, F5
Pathway figure: Qishen Yiqi Dripping Pill Protects Diabetic Nephropathy by Inhibiting the PI3K-AKT Signaling Pathways in Rats
